EC 3.4.22.54: calpain-3 (BRENDA) (part 1 of 3)
Reaction: broad endopeptidase activity
Class: Hydrolases > Acting on peptide bonds (peptidases) > Cysteine endopeptidases
Synonyms: C3DIV, calcium-activated neutral proteinase 3, Calp3, calpain 3, calpain 3 (p94), calpain 3 domain IV, calpain 3/p94, calpain L3, calpain M, calpain p94, calpain-3, calpain3, CANP 3, CAPN3, Cn94, MP78, Mp84, muscle calpain, muscle-specific calcium-activated neutral protease 3, muscle-specific calpain, nCL-1, p94, p94-calpain, p94/calpain 3, skeletal muscle-specific calpain

Protein:
- Homo sapiens, Mus musculus, Rattus norvegicus, Gallus gallus, Sus scrofa [de Tullio 2003, Guyon 2003, Jia 2001, Rey 2002, Sorimachi 1994, Welm 2002, Murphy 2006, Duguez 2006, Kramerova 2004, Kramerova 2005, Huebsch 2005, Geesink 2005, Ono 2004, Diaz 2004, Fanin 2007, Kramerova 2006, Cohen 2006, Norton 2007, Yang 2007, Benayoun 2007, Huang 2008, Tang 2007, Murphy 2007, Blazquez 2008, Beckmann 2008]
- further papers [Mellgren 2009, Moretti 2009, Ravulapalli 2009, Kramerova 2009, Dayanithi 2009, Mora 2009, Stuelsatz 2010, Ono 2010, Charlton 2009, de Morree 2010]
- C3KO or wild-type mice; Mus musculus [Kramerova 2008]
- Norway lobster; Nephrops norvegicus [Gornik 2010]
- lang-Evans hooded rats, male, 6-8 month old; Rattus norvegicus [Murphy 2009]
- limb-girdle muscular dystrophy type 2A patients; Homo sapiens [Saenz 2005]
- model of calpain 3 by crystal structures of human calpain2 and calpastatin-inhibited rat calpain2; Homo sapiens [Garnham 2009]
- recombinant; Homo sapiens [Garcia Diaz 2006]
- Capn3 (P16259); Rattus norvegicus [Sorimachi H.; Imajoh-Ohmi S.; Emori Y.; Kawasaki H.; Ohno S.; Minami Y.; Suzuki K. 1989]
- CAPN3 (P20807); Homo sapiens [Strausberg R.L.; Feingold E.A.; Grouse L.H.; Derge J.G.; et al. 2002, Sorimachi H.; Imajoh-Ohmi S.; Emori Y.; Kawasaki H.; Ohno S.; Minami Y.; Suzuki K. 1989, Richard 1997, Richard 1999, Fardeau 1996, Richard 1995, Dincer 1997, Urtasun 1998, Haeffner 1998, Penisson-Besnier 1998, Kawai 1998, Ravulapalli 2005, Hayashi 2008, Ojima 2007, Vissing 2008, Laure 2010, Charton 2015, Pistoni 2013, Ono 2016, Ono 2015, Ye 2018, Michel 2016, Moretti 2015]
- CAPN3 (P20807) (alternative splicing: I: isoform ID P20807-1, this is the isoform sequence displayed in this entry. II: isoform IDP20807-2, features which should be applied to build the isoform sequence: VSP_005227, VSP_005228. III: isoform ID P20807-3, features which should be applied to build the isoform sequence: VSP_005229. IV: isoform ID P20807-4, features which should be applied to build the isoform sequence: VSP_007813); Homo sapiens [Boeckmann 2003]
- CAPN3 (P20807) (expressed in COS-7 cells); Homo sapiens [Ono 2007]
- CAPN3 (P43368); Sus scrofa [Boeckmann 2003, Briley G.P.; Riggs P.K.; Womack 1996, Richard 1997]
- CAPN3 (P51186); Bos taurus [Boeckmann 2003, Ilian 2001, Nonneman 1999, Roperto 2010]
- CAPN3 (P51186) (breeds Brahmna, Belmont REd, Santa Gertrudis); Bos taurus [Barendse 2008]
- Capn3 (Q64691); Mus musculus [Boeckmann 2003, Richard 1996, Hayashi 2008, Ojima 2007, Charton 2015, Ermolova 2015, Pistoni 2013, Kumchantuek 2016]
- CAPN3 (Q92177); Gallus gallus [Sorimachi H.; Tsukahara T.; Okada-Ban M.; Sugita H.; Ishiura S.; Suzuki K. 1995]
- CAPN3 (Q92177) (pure line S01, pure line S02, pure line S03, pure line S05, pure line D99, native breed Huiyang Huxu, native breed Qingyuan Ma, native breed Caoke, native breed Shandi Black-bone); Gallus gallus [Zhang 2009]
- CAPN3 (Q9GLG7); Macaca fascicularis [Nakajima 2001]
- CAPN3 (Q9TTH8); Ovis aries [Ilian 2001, Nonneman 1999]

Natural substrates and products:
- NF-kappaB-dependent expression of the antiapoptotic factor c-FLIP is regulated by calpain 3; Homo sapiens [Benayoun 2007]
- a small in-frame deletion within the protease domain of muscle-specific calpain, p94 causes early-onset limb-girdle muscular dystrophy 2A; Homo sapiens [Haeffner 1998]
- autosomal recessive limb girdle muscular dystrophy is a clinically and genetically heterogenous group of diseases involving at least six different loci. Five genes have already been identified: calpain-3 at LGMD2A (15q15), and four members of the sarcoglycan (SG) complex, alpha-SG at LGMD2D (17q21), beta-SG at LGMD2E (4q12), gamma-SG at LGMD2C (13q12), and delta-SG at LGMD2F (5q33-q34). The gene product at LGMD2B (2p13-p16) is still unknown and at least one other gene is still unmapped; Homo sapiens [Dincer 1997]
- calpain 3 does not cleave PIAS4; Homo sapiens [de Morree 2010]
- calpain 3/p94 is not involved in postmortem proteolysis; Mus musculus [Geesink 2005]
- important protein for normal muscle function. Mutations in the c3 gene result in limb-girdle muscular dystrophy type 2A; Mus musculus, Rattus norvegicus [Guyon 2003]
- limb-girdle muscular dystrophy type 2A is an autosomal recessive disorder characterized by selective atrophy of the proximal limb muscles. Its occurence is correlated, in a large number of patients, with defects ihn the human CAP3 gene. The most calpain 3 missense mutations are clustered in three areas that appear to affect intramolecular domain interactions and may impair the assembly and activation of this multi-domain protein; Homo sapiens [Jia 2001]
- limb-girdle muscular dystrophy type 2A is an autosomal recessive disorder characterized mainly by symmetrical and selective atrophy of the proximal limb muscles. It derives from defects in the human CAPN3 gene. 97 distinct pathogenic calpain 3 mutations have been identified. The mutations are distributed along the entire length of the CAPN3 gene; Homo sapiens [Richard 1999]
- limb-girdle muscular dystrophy: epidemiological study in Guipuzcoa, a small mountainous Basque province in northern Spain, finds the highest prevalence rate of LGMD described so far, 69 per million. Genetic studies demonstrate that 38 cases corresponde to the LGMD2A type, due to calpain-3 gene mutations. The particular calpain-3 mutation predominant in Basque chromosomes, exon 22, 2362AGtoTCATCT, has only been rarely found in the rest of the world. The clinical characteristics of the patients with calpain-3 gene mutations. The disease onset is between the ages of 8 and 15 years, in most cases in the pelvic girdle, and the patients become wheelchair-bound between 11 and 28 years after onset; Homo sapiens [Urtasun 1998]
- loss-of-function mutations in the calpain 3 gene are associated with limb-girdle muscular dystrophy type 2A. Through the absence of cleavage of the cytoskeletal proteins, calpain 3 deficiency leads to abnormal sarcomers, impairment of muscle contractile capacity and death of muscle fibers; Homo sapiens [Duguez 2006]
- muscular dystrophy caused by mutations in CANP3 is found in patients from all countries examined so far; Homo sapiens [Richard 1997]
- mutations in the proteolytic enzyme calpain 3 cause limb-girdle muscular dystrophy type 2A; Homo sapiens [Fardeau 1996]
- neither the reduction of calpain 3 nor its aberrant activity is responsible for the muscular dystrophy with myositis (mdm). Overexpression of calpain 3 exacerbates muscular dystrophy with myositis (mdm); Mus musculus [Huebsch 2005]
- p94 is involved in regulation of the eukaryote protein synthesis system; Homo sapiens [Ono 2007]
- p94 proteolytic activity is involved in responses to muscle conditions, p94 inactivation causes limb-girdle muscular dystrophy; Homo sapiens, Mus musculus [Ojima 2007]
- skeletal muscle-specific calpain participates in the regulation of the conventional calpain-calpastatin system in skeletal muscle; Mus musculus [Ono 2004]
- the enzyme is associated with limb-girdle muscular dystrophy 2A; Mus musculus [Richard 1996]
- the selective distribution of the enzyme in T-lymphocytes, B-lymphocytes and natural killer cells , might be related to a specific function of this protease isoform in cells involved in the immune response; Homo sapiens [de Tullio 2003]
- two siblings originating from Reunion Island are affected by a limb-girdle muscular dystrophy type 2A and carry the same two mutations in the calpain gene: 946-1 AGtoAA, affecting a splice site, and S744G. They demonstrate the clinical variability possible with calpain-3 mutations; Homo sapiens [Penisson-Besnier 1998]
- additional information; comment, then products: mutations in the proteolytic enzyme calpain 3 cause limb-girdle muscular dystrophy type 2A (not stated); Homo sapiens [Richard 1995]
- AHNAK nucleoprotein + H2O -> ? (AHNAK is lost in cells expressing active CAPN3. Conversely, AHNAK accumulates when calpain 3 is defective in skeletal muscle of calpainopathy patients); Homo sapiens [Huang 2008]
- alpha-actinin-3 + H2O -> ?; Rattus norvegicus [Ono 2010]
- alpha-fodrin + H2O -> ?; Rattus norvegicus [Ono 2010]
- beta-catenin + H2O -> ? (calpain 3 specifically controls the level of membrane-associated beta-catenin and M-cadherin during myogenesis); Mus musculus [Kramerova 2006]
- connectin + H2O -> ? (p94 binds to connectin at multiple sites including loci in the N2A and PEVK regions of connectin. Functionally, p94-N2A interactions suppress p94 autolysis and protected connectin from proteolysis. Dynamic nature of connectin molecule as a regulatory scaffold of p94 functions); Homo sapiens, Mus musculus [Hayashi 2008]
- cyclin A + H2O -> ? (calpain 3-mediated cleavage of cyclin A in dividing myeloid pregenitor cells is important for the onset of differentiation; product: production of a truncated product that lacks the N-terminal destruction box required for its degradation at the end of mitosis. The cleaved form of cyclin A retains the cyclin-dependent kinase binding domain and forms active complexes with cdk2); Mus musculus, Homo sapiens [Welm 2002]
- filamin C + H2O -> ? (enzyme specifically cleaves the C-terminal portion in living cells. Filamin C may be an in vivo substrate to c3, functioning to regulate protein-protein interactions with the sarcoglycans); Mus musculus, Rattus norvegicus [Guyon 2003]
- M-cadherin + H2O -> ? (calpain 3 specifically controls the level of membrane-associated beta-catenin and M-cadherin during myogenesis); Mus musculus [Kramerova 2006]
- MARP2/Ankrd2 + H2O -> ?; Homo sapiens, Mus musculus [Hayashi 2008]
- PIAS3 + H2O -> ?; Homo sapiens [de Morree 2010]
- ryanodine receptor + H2O -> ?; Mus musculus [Dayanithi 2009]
- titin + H2O -> ?; Mus musculus, Sus scrofa, Bos taurus [Mellgren 2009, Mora 2009, Roperto 2010]
- titin + H2O -> ? (calpain 3 expression is required for normal myofibril formation. Calpain 3 may influence the role of titin in sarcomere formation through proteolytic cleavage. The limb girdle muscular dystrophy 2A mutations in calpain C3 influence binding of calpain C3 to titin); Mus musculus [Kramerova 2004]
- titin + H2O -> ? (the enzyme binds the C-terminus of titin at recognition motifs [LIMV]X(3,4) [LIMV]X(2)[LIMV][DE] and [LIMV]X(3,4)[LIMVA]X(2)[LIMV][DE]); Homo sapiens, Mus musculus [Charton 2015]
- tropomyosin + H2O -> ?; Rattus norvegicus [Ono 2010]
- troponin I + H2O -> ?; Rattus norvegicus [Ono 2010]
- troponins T + H2O -> ?; Rattus norvegicus [Ono 2010]

Substrates and products:
- calpain-3 does not cleave acetyl-coenzyme A acyltransferase, carnitine O-palmitoyl transferase II, carnitine acetyltransferase, and trifunctional protein alpha subunit; Mus musculus [Kramerova 2009]
- cytoskeletal proteins are one class of its substrates; Homo sapiens [Duguez 2006]
- 26S proteasome regulatory subunit 6A + H2O -> ?; Homo sapiens [Ono 2007]
- AHNAK nucleoprotein + H2O -> ?; Homo sapiens [Huang 2008]
- AHNAK-N peptide + H2O -> ? (a putative cleavage site is AHNAK-C2.2); Homo sapiens [de Morree 2010]
- ALDOA protein + H2O -> ?; Homo sapiens [Ono 2016]
- aldolase A + H2O -> ? (not an in vivo substrate or not detectable in total cell extracts); Mus musculus [Kramerova 2008]
- ANKRD23/CARP/MARP1 protein + H2O -> ?; Homo sapiens [Ono 2016]
- annexin A1 + H2O -> ?; Homo sapiens [Ono 2007]
- annexin A2 + H2O -> ?; Homo sapiens [Ono 2007]
- annexin A7 + H2O -> ?; Homo sapiens [Ono 2007]
- beta-catenin + H2O -> ?; Mus musculus [Kramerova 2006]
- beta-oxidation enzyme + H2O -> ?; Homo sapiens [Ono 2016]
- C/EBPa protein + H2O -> ?; Homo sapiens [Ono 2016]
- calpastatin + H2O -> ?; Mus musculus [Ono 2004]
- cardiac ankyrin repeat protein + H2O -> ?; Homo sapiens [Laure 2010]
- CTBP1 protein + H2O -> ? (i.e. C-terminal binding protein 1); Homo sapiens [Ono 2016]
- cyclin A + H2O -> ?; Mus musculus, Homo sapiens [Welm 2002]
- eukaryotic elongation factor 1-alpha 1 + H2O -> ?; Homo sapiens [Ono 2007]
- eukaryotic elongation factor 1-alpha 2 + H2O -> ?; Homo sapiens [Ono 2007]
- eukaryotic elongation factor 2 + H2O -> ?; Homo sapiens [Ono 2007]
- eukaryotic translation initiation factor 3 subunit 7 + H2O -> ?; Homo sapiens [Ono 2007]
- ezrin + H2O -> ?; Homo sapiens [Duguez 2006, Ono 2016]
- filamin C + H2O -> ?; Homo sapiens [Duguez 2006, Ono 2016]
- filamin C + H2O -> ? (enzyme specifically cleaves the C-terminal portion); Mus musculus, Rattus norvegicus [Guyon 2003]
- filamin-A + H2O -> ?; Homo sapiens [Ono 2007]
- fodrin + H2O -> ?; Mus musculus [Beckmann 2008]
- fructose bisphosphatealdolase A + H2O -> ?; Homo sapiens [Ono 2007]
- glyceraldehyde-3-phosphate dehydrogenase + H2O -> ?; Homo sapiens [Ono 2007]
- HSP60 + H2O -> ?; Mus musculus [Beckmann 2008]
- IkappaB protein + H2O -> ?; Homo sapiens [Ono 2016]
- importin-7 + H2O -> ?; Homo sapiens [Ono 2007]
- M-cadherin + H2O -> ?; Mus musculus [Kramerova 2006]
- mutations in the proteolytic enzyme calpain 3 cause limb-girdle muscular dystrophy type 2A; products: (not stated); Homo sapiens [Richard 1995]
- MyoD + H2O -> ? (calpain 3 down-regulates MyoD protein levels); Mus musculus [Stuelsatz 2010]
- MyoD protein + H2O -> ?; Homo sapiens [Ono 2016]
- myosin light chain 1 + H2O -> ?; Mus musculus [Cohen 2006]
- p94 + H2O -> ? (best substrate for p94 is p94 itself); Homo sapiens [Ono 2007]
- spectrin + H2O -> ?; Homo sapiens [Ono 2016]
- succinyl-leucine-tyrosine-aminomethylcoumarin + H2O -> ?; Homo sapiens [Garcia Diaz 2006]
- talin + H2O -> ?; Homo sapiens [Duguez 2006, Ono 2016]
- thioredoxin + H2O -> ?; Homo sapiens [Ono 2007]
- titin + H2O -> ?; Homo sapiens, Mus musculus [Duguez 2006, Kramerova 2004, Ermolova 2015]
- triosephosphate isomerase + H2O -> ?; Homo sapiens [Ono 2007]
- very long chain acyl-coenzyme A dehydrogenase + H2O -> ? (an in vivo substrate for calpain-3); Mus musculus [Kramerova 2009]
- vimentin + H2O -> ?; Homo sapiens [Ono 2007]
- vinexin + H2O -> ?; Homo sapiens [Duguez 2006, Ono 2016]

References:
[Boeckmann 2003] Boeckmann, B.; Bairoch, A.; Apweiler, R.; Blatter, M.C.; Estreicher, A.; Gasteiger, E.; Martin M.J.; Michoud, K.; O'Donovan, C.; Phan, I.; Pilbout, S.; Schneider, M. The SWISS-PROT protein knowledgebase and its supplement TrEMBL (2003), Nucleic Acids Res., 31, 365-370.
[Nakajima 2001] Nakajima, T.; Fukiage, C.; Azuma, M.; Ma, H.; Shearer, T.R. Different expression patterns for ubiquitous calpains and Capn3 splice variants in monkey ocular tissues (2001), Biochim. Biophys. Acta, 1519, 55-64.
[Ilian 2001] Ilian, M.A.; Morton, J.D.; Kent, M.P.; Le Couteur, C.E.; Hickford, J.; Cowley, R.; Bickerstaffe, R. Intermuscular variation in tenderness: association with the ubiquitous and muscle-specific calpains (2001), J. Anim. Sci., 79, 122-132.
[Strausberg R.L.; Feingold E.A.; Grouse L.H.; Derge J.G.; et al. 2002] Strausberg R.L.; Feingold E.A.; Grouse L.H.; Derge J.G.; et al. Generation and initial analysis of more than 15,000 full-length human and mouse cDNA sequences (2002), Proc. Natl. Acad. Sci. USA, 99, 16899-16903.
[Sorimachi H.; Tsukahara T.; Okada-Ban M.; Sugita H.; Ishiura S.; Suzuki K. 1995] Sorimachi H.; Tsukahara T.; Okada-Ban M.; Sugita H.; Ishiura S.; Suzuki K. Identification of a third ubiquitous calpain species - chicken muscle expresses four distinct calpains (1995), Biochim. Biophys. Acta, 1261, 381-393.
[Sorimachi H.; Imajoh-Ohmi S.; Emori Y.; Kawasaki H.; Ohno S.; Minami Y.; Suzuki K. 1989] Sorimachi H.; Imajoh-Ohmi S.; Emori Y.; Kawasaki H.; Ohno S.; Minami Y.; Suzuki K. Molecular cloning of a novel mammalian calcium-dependent protease distinct from both m- and mu-types. Specific expression of the mRNA in skeletal muscle (1989), J. Biol. Chem., 264, 20106-20111.
[Briley G.P.; Riggs P.K.; Womack 1996] Briley G.P.; Riggs P.K.; Womack, J.E.; Hancock, D.L.; Bidwell, C.A. Chromosomal localization of the porcine skeletal muscle calpain gene (1996), Mamm. Genome, 7, 226-228.
[Richard 1997] Richard, I.; Brenguier, L.; Dincer P.; et al. Multiple independent molecular etiology for limb-girdle muscular dystrophy type 2A patients from various geographical origins (1997), Am. J. Hum. Genet., 60, 1128-1138.
[Richard 1999] Richard, I.; Roudaut, C.; Saenz, A.; Pogue, R.; et al. Calpainopathy - a survey of mutations and polymorphisms (1999), Am. J. Hum. Genet., 64, 1524-1540.
[Fardeau 1996] Fardeau, M.; Hillaire, D.; Mignard, C.; Feingold, N.; Feingold, J.; Mignard, D.; de Ubeda, B.; Collin, H.; Tome, F.M.S.; Richard, I.; Beckmann J.S. Juvenile limb-girdle muscular dystrophy. Clinical, histopathological and genetic data from a small community living in the Reunion island (1996), Brain, 119, 295-308.
[Richard 1995] Richard, I.; Broux, O.; Allamand, V.; et al. Mutations in the proteolytic enzyme calpain 3 cause limb-girdle muscular dystrophy type 2A (1995), Cell, 81, 27-40.
[Dincer 1997] Dincer, P.; Leturcq, F.; Richard, I.; et.al. A biochemical, genetic, and clinical survey of autosomal recessive limb girdle muscular dystrophies in Turkey (1997), Ann. Neurol., 42, 222-229.
[Urtasun 1998] Urtasun, M.; Saenz, A.; Roudaut, C.; et al. Limb-girdle muscular dystrophy in Guipuzcoa (Basque Country, Spain) (1998), Brain, 121, 1735-1747.
[Haeffner 1998] Haeffner, K.; Speer, A.; Huebner, C.; Voit, T.; Oexle, K. A small in-frame deletion within the protease domain of muscle-specific calpain, p94 causes early-onset limb-girdle muscular dystrophy 2A (1998), Hum. Mutat., 1, S298-S300.
[Penisson-Besnier 1998] Penisson-Besnier, I.; Richard, I.; Dubas, F.; Beckmann, J.S.; Fardeau, M. Pseudometabolic expression and phenotypic variability of calpain deficiency in two siblings (1998), Muscle Nerve, 21, 1078-1080.
[Kawai 1998] Kawai, H.; Akaike, M.; Kunishige, M.; et al. Clinical, pathological, and genetic features of limb-girdle muscular dystrophy type 2A with new calpain 3 gene mutations in seven patients from three Japanese families (1998), Muscle Nerve, 21, 1493-1501.
[Nonneman 1999] Nonneman, D.; Koohmaraie, M. Molecular cloning and mapping of the bovine and ovine skeletal muscle-specific calpains (1999), Anim. Genet., 30, 456-458.
[de Tullio 2003] de Tullio, R.; Stifanese, R.; Salamino, F.; Pontremoli, S.; Melloni, E. Characterization of a new p94-like calpain form in human lymphocytes (2003), Biochem. J., 375, 689-696.
[Guyon 2003] Guyon, J.R.; Kudryashova, E.; Potts, A.; Dalkilic, I.; Brosius, M.A.; Thompson, T.G.; Beckmann, J.S.; Kunkel, L.M.; Spencer, M.J. Calpain 3 cleaves filamin C and regulates its ability to interact with gamma- and delta-sarcoglycans (2003), Muscle Nerve, 28, 472-483.
[Jia 2001] Jia, Z.; Petrounevitch, V.; Wong, A.; Moldoveanu, T.; Davies, P.L.; Elce, J.S.; Beckmann, J.S. Mutations in calpain 3 associated with limb girdle muscular dystrophy: analysis by molecular modeling and by mutation in m-calpain (2001), Biophys. J., 80, 2590-2596.
[Rey 2002] Rey, M.A.; Davies, P.L. The protease core of the muscle-specific calpain, p94, undergoes Ca2+-dependent intramolecular autolysis (2002), FEBS Lett., 532, 401-406.
[Sorimachi 1994] Sorimachi, H.; Saido, T.C.; Suzuki, K. New era of calpain research. Discovery of tissue-specific calpains (1994), FEBS Lett., 343, 1-5.
[Welm 2002] Welm, A.L.; Timchenko, N.A.; Ono, Y.; Sorimachi, H.; Radomska, H.S.; Tenen, D.G.; Lekstrom-Himes, J.; Darlington, G.J. C/EBPalpha is required for proteolytic cleavage of cyclin A by calpain 3 in myeloid precursor cells (2002), J. Biol. Chem., 277, 33848-33856.
[Richard 1996] Richard, I.; Beckmann, J.S. Molecular cloning of mouse canp3, the gene associated with limb-girdle muscular dystrophy 2A in human (1996), Mamm. Genome, 7, 377-379.
[Murphy 2006] Murphy, R.M.; Snow, R.J.; Lamb, G.D. m-Calpain and calpain-3 are not autolyzed with exhaustive exercise in humans (2006), Am. J. Physiol., 290, C116-C122.
[Ravulapalli 2005] Ravulapalli, R.; Diaz, B.G.; Campbell, R.L.; Davies, P.L. Homodimerization of calpain 3 penta-EF-hand domain (2005), Biochem. J., 388, 585-591.
[Garcia Diaz 2006] Garcia Diaz, B.E.; Gauthier, S.; Davies, P.L. Ca2+ dependency of calpain 3 (p84) activation (2006), Biochemistry, 45, 3714-3722.
[Saenz 2005] Saenz, A.; Leturcq, F.; et.al. LGMD2A: genotype-phenotype correlations based on a large mutational survey on the calpain 3 gene (2005), Brain, 128, 732-742.
[Duguez 2006] Duguez, S.; Bartoli, M.; Richard, I. Calpain 3: a key regulator of the sarcomere? (2006), FEBS J., 273, 3427-3436.
[Kramerova 2004] Kramerova, I.; Kudryashova, E.; Tidball, J.G.; Spencer, M.J. Null mutation of calpain 3 (p94) in mice causes abnormal sarcomere formation in vivo and in vitro (2004), Hum. Mol. Genet., 13, 1373-1388.
[Kramerova 2005] Kramerova, I.; Kudryashova, E.; Venkatraman, G.; Spencer, M.J. Calpain 3 participates in sarcomere remodeling by acting upstream of the ubiquitin-proteasome pathway (2005), Hum. Mol. Genet., 14, 2125-2134.
[Huebsch 2005] Huebsch, K.A.; Kudryashova, E.; et.al. Mdm muscular dystrophy: interactions with calpain 3 and a novel functional role for titin's N2A domain (2005), Hum. Mol. Genet., 14, 2801-2811.
[Geesink 2005] Geesink, G.H.; Taylor, R.G.; Koohmaraie, M. Calpain 3/p94 is not involved in postmortem proteolysis (2005), J. Anim. Sci., 83, 1646-1652.
[Ono 2004] Ono, Y.; Kakinuma, K.; Torii, F.; Irie, A.; Nakagawa, K.; Labeit, S.; Abe, K.; Suzuki, K.; Sorimachi, H. Possible regulation of the conventional calpain system by skeletal muscle-specific calpain, p94/calpain 3 (2004), J. Biol. Chem., 279, 2761-2771.
[Diaz 2004] Diaz, B.G.; Moldoveanu, T.; Kuiper, M.J.; Campbell, R.L.; Davies, P.L. Insertion sequence 1 of muscle-specific calpain p94, acts as an internal propeptide (2004), J. Biol. Chem., 279, 27656-27666.
[Fanin 2007] Fanin, M.; Nascimbeni, A.C.; Angelini, C. Screening of calpain-3 autolytic activity in LGMD muscle: a functional map of CAPN3 gene mutations (2007), J. Med. Genet., 44, 38-43.
[Kramerova 2006] Kramerova, I.; Kudryashova, E.; Wu, B.; Spencer, M.J. Regulation of the M-cadherin-beta-catenin complex by calpain 3 during terminal stages of myogenic differentiation (2006), Mol. Cell. Biol., 26, 8437-8447.
[Cohen 2006] Cohen, N.; Kudryashova, E.; Kramerova, I.; Anderson, L.V.; Beckmann, J.S.; Bushby, K.; Spencer, M.J. Identification of putative in vivo substrates of calpain 3 by comparative proteomics of overexpressing transgenic and nontransgenic mice (2006), Proteomics, 6, 6075-6084.
[Norton 2007] Norton, L.; Parr, T.; Bardsley, R.G.; Ye, H.; Tsintzas, K. Characterization of GLUT4 and calpain expression in healthy human skeletal muscle during fasting and refeeding (2007), Acta Physiol. (Oxf.), 189, 233-240.
[Yang 2007] Yang, X.; Chen, J.; Xu, Q.; Zhao, R. Muscle type-specific responses of myoD and calpain 3 expression to recombinant porcine growth hormone in the pig (2007), Animal, 1, 989-996.
[Ono 2007] Ono, Y.; Hayashi, C.; Doi, N.; Kitamura, F.; Shindo, M.; Kudo, K.; Tsubata, T.; Yanagida, M.; Sorimachi, H. Comprehensive survey of p94/calpain 3 substrates by comparative proteomics - possible regulation of protein synthesis by p94 (2007), Biotechnol. J., 2, 565-576.
[Benayoun 2007] Benayoun, B.; Baghdiguian, S.; Lajmanovich, A.; Bartoli, M.; Daniele, N.; Gicquel, E.; Bourg, N.; Raynaud, F.; Pasquier, M.A.; Suel, L.; Lochmuller, H.; Lefranc, G.; Richard, I. NF-{kappa}B-dependent expression of the antiapoptotic factor c-FLIP is regulated by calpain 3, the protein involved in limb-girdle muscular dystrophy type 2A (2007), FASEB J., 22, 1521-1529.
[Huang 2008] Huang, Y.; de Morree, A.; van Remoortere, A.; Bushby, K.; Frants, R.R.; den Dunnen, J.; van der Maarel, S.M. Calpain 3 is a modulator of the dysferlin protein complex in skeletal muscle (2008), Hum. Mol. Genet., 17, 1855-1866.
[Tang 2007] Tang, Y.; Liu, X.; Zoltoski, R.K.; Novak, L.A.; Herrera, R.A.; Richard, I.; Kuszak, J.R.; Kumar, N.M. Age-related cataracts in alpha3Cx46-knockout mice are dependent on a calpain 3 isoform (2007), Invest. Ophthalmol. Vis. Sci., 48, 2685-2694.
[Murphy 2007] Murphy, R.M.; Goodman, C.A.; McKenna, M.J.; Bennie, J.; Leikis, M.; Lamb, G.D. Calpain-3 is autolyzed and hence activated in human skeletal muscle 24 h following a single bout of eccentric exercise (2007), J. Appl. Physiol., 103, 926-931.
[Hayashi 2008] Hayashi, C.; Ono, Y.; Doi, N.; Kitamura, F.; Tagami, M.; Mineki, R.; Arai, T.; Taguchi, H.; Yanagida, M.; Hirner, S.; Labeit, D.; Labeit, S.; Sorimachi, H. Multiple molecular interactions implicate connectin/titin N2A region as a modulating scaffold for p94/calpain 3 activity in skeletal muscle (2008), J. Biol. Chem., 23, 14801-14814.
[Ojima 2007] Ojima, K.; Ono, Y.; Doi, N.; Yoshioka, K.; Kawabata, Y.; Labeit, S.; Sorimachi, H. Myogenic stage, sarcomere length, and protease activity modulate localization of muscle-specific calpain (2007), J. Biol. Chem., 282, 14493-14504.
[Garnham 2009] Garnham, C.; Hanna, R.; Chou, J.; Low, K.; Gourlay, K.; Campbell, R.; Beckmann, J.; Davies, P. Limb-girdle muscular dystrophy type 2A can result from accelerated autoproteolytic inactivation of calpain 3 (2009), Biochemistry, 48, 3457-3467.
[Zhang 2009] Zhang, Z.R.; Liu, Y.P.; Yao, Y.G.; Jiang, X.S.; Du, H.R.; Zhu, Q. Identification and association of the single nucleotide polymorphisms in calpain3 (CAPN3) gene with carcass traits in chickens (2009), BMC Genet., 10, 10.
[Barendse 2008] Barendse, W.; Harrison, B.E.; Bunch, R.J.; Thomas, M.B. Variation at the Calpain 3 gene is associated with meat tenderness in zebu and composite breeds of cattle (2008), BMC Genet., 9, 41.
[Vissing 2008] Vissing, K.; Overgaard, K.; Nedergaard, A.; Fredsted, A.; Schjerling, P. Effects of concentric and repeated eccentric exercise on muscle damage and calpain-calpastatin gene expression in human skeletal muscle (2008), Eur. J. Appl. Physiol., 103, 323-332.
[Kramerova 2008] Kramerova, I.; Kudryashova, E.; Wu, B.; Ottenheijm, C.; Granzier, H.; Spencer, M.J. Novel role of calpain-3 in the triad-associated protein complex regulating calcium release in skeletal muscle (2008), Hum. Mol. Genet., 17, 3271-3280.
[Murphy 2009] Murphy, R.M.; Lamb, G.D. Endogenous calpain-3 activation is primarily governed by small increases in resting cytoplasmic [Ca2+] and is not dependent on stretch (2009), J. Biol. Chem., 284, 7811-7819.
[Blazquez 2008] Blazquez, L.; Azpitarte, M.; Saenz, A.; Goicoechea, M.; Otaegui, D.; Ferrer, X.; Illa, I.; Gutierrez-Rivas, E.; Vilchez, J.J.; Lopez de Munain, A. Characterization of novel CAPN3 isoforms in white blood cells: an alternative approach for limb-girdle muscular dystrophy 2A diagnosis (2008), Neurogenetics, 9, 173-182.
[Beckmann 2008] Beckmann, J.S.; Spencer, M. Calpain 3, the "gatekeeper" of proper sarcomere assembly, turnover and maintenance (2008), Neuromuscul. Disord., 18, 913-921.
[Mellgren 2009] Mellgren, R.L.; Miyake, K.; Kramerova, I.; Spencer, M.J.; Bourg, N.; Bartoli, M.; Richard, I.; Greer, P.A.; McNeil, P.L. Calcium-dependent plasma membrane repair requires m- or mu-calpain, but not calpain-3, the proteasome, or caspases (2009), Biochim. Biophys. Acta, 1793, 1886-1893.
[Moretti 2009] Moretti, D.; Del Bello, B.; Cosci, E.; Biagioli, M.; Miracco, C.; Maellaro, E. Novel variants of muscle calpain 3 identified in human melanoma cells: cisplatin-induced changes in vitro and differential expression in melanocytic lesions (2009), Carcinogenesis, 30, 960-967.
[Ravulapalli 2009] Ravulapalli, R.; Campbell, R.L.; Gauthier, S.Y.; Dhe-Paganon, S.; Davies, P.L. Distinguishing between calpain heterodimerization and homodimerization (2009), FEBS J., 276, 973-982.
[Kramerova 2009] Kramerova, I.; Kudryashova, E.; Wu, B.; Germain, S.; Vandenborne, K.; Romain, N.; Haller, R.G.; Verity, M.A.; Spencer, M.J. Mitochondrial abnormalities, energy deficit and oxidative stress are features of calpain 3 deficiency in skeletal muscle (2009), Hum. Mol. Genet., 18, 3194-3205.
[Dayanithi 2009] Dayanithi, G.; Richard, I.; Viero, C.; Mazuc, E.; Mallie, S.; Valmier, J.; Bourg, N.; Herasse, M.; Marty, I.; Lefranc, G.; Mangeat, P.; Baghdiguian, S. Alteration of sarcoplasmic reticulum ca release in skeletal muscle from calpain 3-deficient mice (2009), Int. J. Cell Biol., 2009, 340346.
[Mora 2009] Mora, L.; Sentandreu, M.A.; Koistinen, K.M.; Fraser, P.D.; Toldra, F.; Bramley, P.M. Naturally generated small peptides derived from myofibrillar proteins in Serrano dry-cured ham (2009), J. Agric. Food Chem., 57, 3228-3234.
[Stuelsatz 2010] Stuelsatz, P.; Pouzoulet, F.; Lamarre, Y.; Dargelos, E.; Poussard, S.; Leibovitch, S.; Cottin, P.; Veschambre, P. Down-regulation of MyoD by calpain 3 promotes generation of reserve cells in C2C12 myoblasts (2010), J. Biol. Chem., 285, 12670-12683.
[Ono 2010] Ono, Y.; Ojima, K.; Torii, F.; Takaya, E.; Doi, N.; Nakagawa, K.; Hata, S.; Abe, K.; Sorimachi, H. Skeletal muscle-specific calpain is an intracellular Na+-dependent protease (2010), J. Biol. Chem., 285, 22986-22998.
[Gornik 2010] Gornik, S.G.; Westrop, G.D.; Coombs, G.H.; Neil, D.M. Molecular cloning and localization of a calpain-like protease from the abdominal muscle of Norway lobster Nephrops norvegicus (2010), Mol. Biol. Rep., 37, 2009-2019.
[Charlton 2009] Charlton, R.; Henderson, M.; Richards, J.; Hudson, J.; Straub, V.; Bushby, K.; Barresi, R. Immunohistochemical analysis of calpain 3: advantages and limitations in diagnosing LGMD2A (2009), Neuromuscul. Disord., 19, 449-457.
[Laure 2010] Laure, L.; Daniele, N.; Suel, L.; Marchand, S.; Aubert, S.; Bourg, N.; Roudaut, C.; Duguez, S.; Bartoli, M.; Richard, I. A new pathway encompassing calpain 3 and its newly identified substrate cardiac ankyrin repeat protein is involved in the regulation of the nuclear factor-?B pathway in skeletal muscle (2010), FEBS J., 277, 4322-4337.
[Roperto 2010] Roperto, S.; De Tullio, R.; Raso, C.; Stifanese, R.; Russo, V.; Gaspari, M.; Borzacchiello, G.; Averna, M.; Paciello, O.; Cuda, G.; Roperto, F. Calpain3 is expressed in a proteolitically active form in papillomavirus-associated urothelial tumors of the urinary bladder in cattle (2010), PLoS ONE, 5, e10299.
[de Morree 2010] de Morree, A.; Lutje Hulsik, D.; Impagliazzo, A.; van Haagen, H.H.; de Galan, P.; van Remoortere, A.; t Hoen, P.A.; van Ommen, G.B.; Frants, R.R.; van der Maarel, S.M. Calpain 3 is a rapid-action, unidirectional proteolytic switch central to muscle remodeling (2010), PLoS ONE, 5, e11940.
[Charton 2015] Charton, K.; Sarparanta, J.; Vihola, A.; Milic, A.; Jonson, P.H.; Suel, L.; Luque, H.; Boumela, I.; Richard, I.; Udd, B. CAPN3-mediated processing of C-terminal titin replaced by pathological cleavage in titinopathy (2015), Hum. Mol. Genet., 24, 3718-3731.
[Ermolova 2015] Ermolova, N.; Kramerova, I.; Spencer, M.J. Autolytic activation of calpain 3 proteinase is facilitated by calmodulin protein (2015), J. Biol. Chem., 290, 996-1004.
[Pistoni 2013] Pistoni, M.; Shiue, L.; Cline, M.S.; Bortolanza, S.; Neguembor, M.V.; Xynos, A.; Ares, M.; Gabellini, D. Rbfox1 downregulation and altered calpain 3 splicing by FRG1 in a mouse model of facioscapulohumeral muscular dystrophy (FSHD) (2013), PLoS Genet., 9, e1003186.
[Kumchantuek 2016] Kumchantuek, T.; Nakata, H.; Sakulsak, N.; Yamamoto, M.; Iseki, S. Expression and localization of calpain 3 in the submandibular gland of mice (2016), Arch. Oral Biol., 70, 9-15 .
[Ono 2016] Ono, Y.; Ojima, K.; Shinkai-Ouchi, F.; Hata, S.; Sorimachi, H. An eccentric calpain, CAPN3/p94/calpain-3 (2016), Biochimie, 122, 169-187 .
[Ono 2015] Ono, Y.; Sorimachi, H. Amino acid sequence alignment of vertebrate CAPN3/calpain-3/p94 (2015), Data Brief, 5, 366-367 .
[Ye 2018] Ye, Q.; Campbell, R.L.; Davies, P.L. Structures of human calpain-3 protease core with and without bound inhibitor reveal mechanisms of calpain activation (2018), J. Biol. Chem., 293, 4056-4070 .
[Michel 2016] Michel, L.Y.; Hoenderop, J.G.; Bindels, R.J. Calpain-3-mediated regulation of the Na+-Ca2+ exchanger isoform 3 (2016), Pflugers Arch., 468, 243-255 .
[Moretti 2015] Moretti, D.; Del Bello, B.; Allavena, G.; Corti, A.; Signorini, C.; Maellaro, E. Calpain-3 impairs cell proliferation and stimulates oxidative stress-mediated cell death in melanoma cells (2015), PLoS ONE, 10, e0117258 .